Causal activity model. Organism: Mus musculus.

1. coenzyme A diphosphatase activity, enabled by Enpp1 [author statement supported by traceable reference: PMID 32234503]
   coenzyme A(4-) => pantetheine 4'-phosphate(2-) [PMID 32234503]
   part of: coenzyme A catabolic process (occurs in extracellular region (part of serum)) [PMID 32234503]
   provides input for step 2 (phosphatase activity)
2. phosphatase activity
   pantetheine 4'-phosphate(2-) => pantetheine
   part of: coenzyme A catabolic process (occurs in extracellular region (part of serum)) [PMID 32234503]
   provides input for step 3 (Vnn1 pantetheine hydrolase activity)
3. pantetheine hydrolase activity, enabled by Vnn1 [direct assay: PMID 11042271]
   input: pantetheine [PMID 11042271]
   part of: coenzyme A catabolic process (occurs in extracellular region (part of serum)) [PMID 11042271]

Gene products: Enpp1, Vnn1

Model: Coenzyme A catabolic process 1 (Mouse)